Reaction: 2-Acyl-sn-glycero-3-phosphoglycerol octadecanoyl [side 1] = 2-Acyl-sn-glycero-3-phosphoglycerol octadecanoyl [side 2]
Mass and charge balanced. Transport between compartments.
Compounds:
- 2-Acyl-sn-glycero-3-phosphoglycerol octadecanoyl (MNXM146501; seedM:cpd15348)

The same reaction in each source database:
- ModelSEED: 2-Acyl-sn-glycero-3-phosphoglycerol octadecanoyl [outside] = 2-Acyl-sn-glycero-3-phosphoglycerol octadecanoyl [inside]

Names: 2-Acyl-sn-glycero-3-phosphoglycerol (n-C18:0) transporter via facilitated diffusion (periplasm); 2-Acyl-sn-glycero-3-phosphoglycerol (n-C18:0) transporter via facilitated diffusion; 2AGPG180tipp

Source identifiers: ModelSEED rxn07958
MetaNetX MNXR135702
